Organism: Enterobacter sp. (strain 638)

Sub-pathway: (S)-tetrahydrodipicolinate from L-aspartate
Step 4 of 4: 4-hydroxy-tetrahydrodipicolinate reductase, gene dapB (Ent638_0590), UniProt A4W6E7, EC 1.17.1.8
  (S)-2,3,4,5-tetrahydrodipicolinate + NAD(+) + H2O = (2S,4S)-4-hydroxy-2,3,4,5-tetrahydrodipicolinate + NADH + H(+) [RHEA:35323]
  (S)-2,3,4,5-tetrahydrodipicolinate + NADP(+) + H2O = (2S,4S)-4-hydroxy-2,3,4,5-tetrahydrodipicolinate + NADPH + H(+) [RHEA:35331]
  Location: Cytoplasm
  Evidence for the pathway: by sequence model

Sub-pathway: LL-2,6-diaminopimelate from (S)-tetrahydrodipicolinate (succinylase route)
Step 1 of 3: 2,3,4,5-tetrahydropyridine-2,6-dicarboxylate N-succinyltransferase, gene dapD (Ent638_0704), UniProt A4W6R1, EC 2.3.1.117
  (S)-2,3,4,5-tetrahydrodipicolinate + succinyl-CoA + H2O = (S)-2-succinylamino-6-oxoheptanedioate + CoA [RHEA:17325]
  Location: Cytoplasm
  Evidence for the pathway: by sequence model
Step 3 of 3: Succinyl-diaminopimelate desuccinylase, gene dapE (Ent638_2967), UniProt A4WD51, EC 3.5.1.18
  N-succinyl-(2S,6S)-2,6-diaminopimelate + H2O = (2S,6S)-2,6-diaminopimelate + succinate [RHEA:22608]
  Cofactors: Zn(2+), Co(2+)
  Evidence for the pathway: by sequence model

Sub-pathway: DL-2,6-diaminopimelate from LL-2,6-diaminopimelate
Step 1 of 1: Diaminopimelate epimerase, gene dapF (Ent638_3983), UniProt A4WG08, EC 5.1.1.7
  (2S,6S)-2,6-diaminopimelate = meso-2,6-diaminopimelate [RHEA:15393]
  Location: Cytoplasm
  Function: Catalyzes the stereoinversion of LL-2,6-diaminopimelate (L,L-DAP) to meso-diaminopimelate (meso-DAP), a precursor of L-lysine and an essential component of the bacterial peptidoglycan.
  Evidence for the pathway: by sequence model

Pathway: L-lysine biosynthesis via DAP pathway (amino-acid biosynthesis) in Enterobacter sp. (strain 638).
